C8x-C8y:*-C1b:N4x+N5x-N4x+N5x
KEGG reaction class RC03180 (atom-type changes at the reaction centre, the different atoms and the matched atoms)

Substrate-product pairs:
- Peptide 2-(3-carboxy-3-aminopropyl)-L-histidine / L-Histidine-[translation elongation factor 2]

Reactions:
- S-Adenosyl-L-methionine + L-Histidine-[translation elongation factor 2] <=> 5'-Methylthioadenosine + Peptide 2-(3-carboxy-3-aminopropyl)-L-histidine (R10455)

Orthologs:
- 2-(3-amino-3-carboxypropyl)histidine synthase [EC:2.5.1.108] (K07561)
